Antagonism, Estrogen receptor leads to Reduction, Vitellogenin synthesis in liver
Key event relationship 129, AOP-Wiki
Upstream event: Antagonism, Estrogen receptor
Downstream event: Reduction, Vitellogenin synthesis in liver

Part of:
- Estrogen receptor antagonism leading to reproductive dysfunction (AOP 30)

Biological plausibility:
Vitellogenin synthesis in fish is localized in the liver and is well documented to be regulated by estrogens via interaction with estrogen receptors (Arukwe and Goksøyr 2003; Nelson and Habibi 2010; Tyler and Sumpter 1996; Tyler et al. 1996). During vitellogenic periods of the reproductive cycle, antagonism of the ER would be expected to reduce vitellogenin transcription and translation.

Empirical evidence:
- Eleven ER antagonists were shown to reduce in vitro E2-induced vitellogenin production by rainbow trout hepatocytes in a concentration-dependent manner (Petersen and Tollefsen 2012).
- A review by Navas and Segner (Navas and Segner 2006) reports inhibition of E2-induced vitellogenin induction in primary fish liver cells to be useful for detecting anti-estrogens.
- Methyl-piperidino-pyrazole (MPP), a synthetic mammalian ERα antagonist shown to antagonize activation of the tilapia ER, also reduced the ability of estradiol to stimulate vitellogenin production in tilapia injected with the compound in vivo (Davis et al. 2010).
- A synthetic musk shown to act as a both a human and rainbow trout ERα antagonist inhibited E2-induced vitellogenin production in rainbow trout injected with the same compound (Simmons et al. 2010).
- Tamoxifen inhibited vitellogenin induction in roach (Rutilus rutilus) liver explants exposed in vitro (Gerbron et al. 2010).
- Hydroxytamoxifen inhibited vitellogenin induction in brown trout primary hepatocytes and rainbow trout and zebrafish liver cell lines (Christianson-Heiska and Isomaa 2008).
- Nafoxidine and CI-628 inhibit estrogen-induced vitellogenin synthesis in roosters (Gschwendt 1975).

Uncertainties and inconsistencies:
- Some uncertainty remains regarding which ER subtype(s) regulates vitellogenin gene expression in the liver of fish. In general, the literature suggests a close interplay between several ER subtypes in the regulation of vitellogenesis. Consequently, at present, the key event relationship is generalized to impacts on all ER subtypes, even though it remains possible that impacts on a particular sub-type may drive the effect on vitellogenin transcription and translation.
- Griffin et al. reported that morpholino knock-downs of either esr1 (ERα) or esr2b (ERβb) prevented estradiol-mediated induction of vitellogenin expression in zebrafish (Griffin et al. 2013).
- Using selective agonists agonists and antagonists for ERα and ERβ, it was concluded that ERβ was primarily responsible for inducing vitellogenin production in rainbow trout and that compounds exhibiting ERα selectivity would not be detected using a vitellogenin bioassay (Leanos-Castaneda and Van Der Kraak 2007). However, a subsequent study conducted in tilapia concluded that agonistic and antagonistic characteristics of mammalian, isoform-specific ER agonists and antagonists, cannot be reliably extrapolated to piscine ERs (Davis et al. 2010).
- Based on RNA interference knock-down experiments Nelson and Habibi proposed a model in which all ER subtypes are involved in E2-mediated vitellogenesis, with ERβ isoforms stimulating expression of both vitellogenin and ERα gene expression, and ERα helping to drive vitellogenesis, particularly as it becomes more abundant following sensitization (Nelson and Habibi 2010).

Quantitative understanding:
At present, we are not aware of any studies that have defined the quantitative relationship between measures of ER antagonism and the magnitude or severity of impaired vitellogenin transcription or translation in liver.

References:
- Arukwe A, Goksøyr A. 2003. Eggshell and egg yolk proteins in fish: Hepatic proteins for the next generation: Oogenetic, population, and evolutionary implications of endocrine disruption. Comparative Hepatology 2:1-21.
- Tyler C, Sumpter J. 1996. Oocyte growth and development in teleosts. Reviews in Fish Biology and Fisheries 6:287-318.
- Tyler C, van der Eerden B, Jobling S, Panter G, Sumpter J. 1996. Measurement of vitellogenin, a biomarker for exposure to oestrogenic chemicals, in a wide variety of cyprinid fish. Journal of Comparative Physiology and Biology 166:418-426.
- Petersen K, Tollefsen KE. 2012. Combined effects of oestrogen receptor antagonists on in vitro vitellogenesis. Aquatic toxicology 112-113:46-53.
- Navas JM, Segner H. 2006. Vitellogenin synthesis in primary cultures of fish liver cells as endpoint for in vitro screening of the (anti)estrogenic activity of chemical substances. Aquatic toxicology 80:1-22.
- Davis LK, Katsu Y, Iguchi T, Lerner DT, Hirano T, Grau EG. 2010. Transcriptional activity and biological effects of mammalian estrogen receptor ligands on three hepatic estrogen receptors in mozambique tilapia. The Journal of steroid biochemistry and molecular biology 122:272-278.
- Simmons DB, Marlatt VL, Trudeau VL, Sherry JP, Metcalfe CD. 2010. Interaction of galaxolide(r) with the human and trout estrogen receptor-alpha. The Science of the total environment 408:6158-6164.
- Gerbron M, Geraudie P, Rotchell J, Minier C. 2010. A new in vitro screening bioassay for the ecotoxicological evaluation of the estrogenic responses of environmental chemicals using roach (rutilus rutilus) liver explant culture. Environmental toxicology 25:510-516.
- Christianson-Heiska I, Isomaa B. 2008. The use of primary hepatocytes from brown trout (salmo trutta lacustris) and the fish cell lines rth-149 and zf-l for in vitro screening of (anti)estrogenic activity of wood extractives. Toxicology in vitro : an international journal published in association with BIBRA 22:589-597.
- Gschwendt M. 1975. The effect of antiestrogens on egg yolk protein synthesis and estrogen-binding to chromatin in the rooster liver. Biochimica et biophysica acta 399:395-402.
- Griffin LB, January KE, Ho KW, Cotter KA, Callard GV. 2013. Morpholino mediated knockdown of eralpha, erbetaa and erbetab mrnas in zebrafish (danio rerio) embryos reveals differential regulation of estrogen-inducible genes. Endocrinology.
- Leanos-Castaneda O, Van Der Kraak G. 2007. Functional characterization of estrogen receptor subtypes, eralpha and erbeta, mediating vitellogenin production in the liver of rainbow trout. Toxicology and applied pharmacology 224:116-125.
- Davis LK, Katsu Y, Iguchi T, Lerner DT, Hirano T, Grau EG. 2010. Transcriptional activity and biological effects of mammalian estrogen receptor ligands on three hepatic estrogen receptors in mozambique tilapia. The Journal of steroid biochemistry and molecular biology 122:272-278.
- Nelson ER, Habibi HR. 2010. Functional significance of nuclear estrogen receptor subtypes in the liver of goldfish. Endocrinology 151:1668-1676.